N,N'-diphenyl-4-phenylenediamine
Rattus norvegicus, Comparative Toxicogenomics Database, MeSH C004845

N,N'-diphenyl-4-phenylenediamine results in increased activity of protein:
- Esr1 (PMID 12504345)

Interactions in context:
- N,N'-diphenyl-4-phenylenediamine inhibits the reaction [Carbon Tetrachloride results in increased expression of AFP protein] (PMID 61145)
- N,N'-diphenyl-4-phenylenediamine inhibits the reaction [Cisplatin results in decreased activity of CAT protein] (PMID 21310208)
- N,N'-diphenyl-4-phenylenediamine inhibits the reaction [Carbon Tetrachloride results in increased expression of G6PDX protein] (PMID 61145)
- N,N'-diphenyl-4-phenylenediamine inhibits the reaction [zinc chloride results in increased phosphorylation of MAPK1 protein] (PMID 16960431)
- N,N'-diphenyl-4-phenylenediamine inhibits the reaction [Zinc results in increased phosphorylation of MAPK1 protein] (PMID 16960431)
- N,N'-diphenyl-4-phenylenediamine inhibits the reaction [zinc chloride results in increased phosphorylation of MAPK3 protein] (PMID 16960431)
- N,N'-diphenyl-4-phenylenediamine inhibits the reaction [Zinc results in increased phosphorylation of MAPK3 protein] (PMID 16960431)

Effects on cell and tissue processes:
- N,N'-diphenyl-4-phenylenediamine inhibits the reaction [Methyl Methanesulfonate results in increased cell death], in Hepatocytes, Cells, Cultured (PMID 8250968)
- N,N'-diphenyl-4-phenylenediamine inhibits the reaction [[Paraquat co-treated with Carmustine] results in increased cell death], in Hepatocytes, Cells, Cultured (PMID 3487318)
- N,N'-diphenyl-4-phenylenediamine inhibits the reaction [S-(1,2-dichlorovinyl)cysteine results in increased cell death], in Kidney Tubules, Proximal, Cells, Cultured (PMID 7476924)
- N,N'-diphenyl-4-phenylenediamine inhibits the reaction [[Hydrogen Peroxide co-treated with Enzymes and Coenzymes] promotes the reaction [Flutamide affects glutathione metabolic process]], in Hepatocytes, Cells, Cultured (PMID 25371773)
- N,N'-diphenyl-4-phenylenediamine inhibits the reaction [[Hydrogen Peroxide co-treated with Enzymes and Coenzymes] promotes the reaction [[Flutamide affects glutathione metabolic process] which results in decreased abundance of Glutathione]], in Hepatocytes, Cells, Cultured (PMID 25371773)
- N,N'-diphenyl-4-phenylenediamine inhibits the reaction [[Hydrogen Peroxide co-treated with Enzymes and Coenzymes] promotes the reaction [Flutamide results in increased lipid oxidation]], in Hepatocytes, Cells, Cultured (PMID 25371773)
- N,N'-diphenyl-4-phenylenediamine inhibits the reaction [[Hydrogen Peroxide co-treated with Enzymes and Coenzymes] promotes the reaction [[Flutamide results in increased lipid oxidation] which results in increased abundance of Malondialdehyde]], in Hepatocytes, Cells, Cultured (PMID 25371773)
- N,N'-diphenyl-4-phenylenediamine inhibits the reaction [alpha-Linolenic Acid promotes the reaction [Paraquat results in increased membrane lipid catabolic process]], in Hepatocytes, Cells, Cultured (PMID 7616398)
- N,N'-diphenyl-4-phenylenediamine inhibits the reaction [Cephaloridine results in increased membrane lipid catabolic process], in Kidney Cortex (PMID 4012797)
- N,N'-diphenyl-4-phenylenediamine inhibits the reaction [Methyl Methanesulfonate results in increased membrane lipid catabolic process], in Hepatocytes, Cells, Cultured (PMID 8250968)
- N,N'-diphenyl-4-phenylenediamine inhibits the reaction [[Paraquat co-treated with Carmustine] results in increased membrane lipid catabolic process], in Hepatocytes, Cells, Cultured (PMID 3487318)
- N,N'-diphenyl-4-phenylenediamine inhibits the reaction [Paraquat results in increased membrane lipid catabolic process], in Hepatocytes, Cells, Cultured (PMID 7616398)
- N,N'-diphenyl-4-phenylenediamine inhibits the reaction [Salicylic Acid results in increased membrane lipid catabolic process], in Hepatocytes (PMID 19948161)
- [N,N'-diphenyl-4-phenylenediamine results in decreased degradation of alpha-Tocopherol] inhibits the reaction [tert-Butylhydroperoxide results in increased membrane lipid catabolic process], in Hepatocytes, Cells, Cultured (PMID 1614414)
- N,N'-diphenyl-4-phenylenediamine inhibits the reaction [[Hydrogen Peroxide co-treated with Enzymes and Coenzymes] promotes the reaction [Flutamide results in increased positive regulation of cell death]], in Hepatocytes, Cells, Cultured (PMID 25371773)
- N,N'-diphenyl-4-phenylenediamine inhibits the reaction [[Hydrogen Peroxide co-treated with Enzymes and Coenzymes] promotes the reaction [Flutamide results in decreased positive regulation of mitochondrial membrane potential]], in Hepatocytes, Cells, Cultured (PMID 25371773)
- N,N'-diphenyl-4-phenylenediamine inhibits the reaction [S-(1,2-dichlorovinyl)cysteine results in increased response to oxidative stress], in Kidney Tubules, Proximal, Cells, Cultured (PMID 7476924)
